Lolitriol (cpd31182) in ModelSEED biochemistry

formula C37H49NO7, charge 0, mass 619.3509; SMILES CC(C)(O)[C@H]1O[C@H]2CC[C@@]3(C)[C@@](O)(CC[C@H]4Cc5c([nH]c6ccc7c(c56)C[C@@H]5[C@@H](C7=O)C(C)(C)OC5(C)C)[C@@]43C)[C@]23O[C@@H]3[C@@H]1O; InChIKey GIHSQRKLXKCZNX-FHDNRYQMSA-N

KEGG C20548

Formed in:
- 3 NADPH + 3 O2 + 3 H+ + 20,21-Diprenylterpendole I => 4 H2O + 3 NADP + Lolitriol (rxn40186)
Consumed in:
- DMAPP + Lolitriol <=> PPi + Lolitrem E (rxn40189)